# NrtR regulon

Organism: Nostoc sp. PCC 7120
Source: RegPrecise 3
Regulator type: Transcription factor
Regulation mode: repressor
Size: 5 genes in 2 operons
Method: comparative genomics reconstruction; positions are relative to the first gene's start codon

Regulated operons:
- nadA. Site: TTTTGGTAAAAACTACTATAA at -64 (score 6). Genes: nadA (all4673): Quinolinate synthetase (EC 4.1.99.-).
- pncB-nadD-nrtR-nadE. Site: TTATGGTAAATTCTACCATAA at -53 (score 6.4). Genes: pncB (alr2482): Nicotinate phosphoribosyltransferase (EC 2.4.2.11); nadD (alr2483): Nicotinate-nucleotide adenylyltransferase (EC 2.7.7.18); nrtR (alr2484): Nudix-related transcriptional regulator NrtR; nadE (alr2485): NAD synthetase (EC 6.3.1.5).

Biological process: NAD biosynthesis
Effector: Adenosine diphosphate ribose
Regulator family: NrtR
Regulator locus tag: alr2484
Regulog: NrtR - Cyanobacteria
